MNXR160874: Phospholipase A2 (16:1(9Z)/22:6(4Z,7Z,10Z,13Z,16Z,19Z)) (phosphatidylcholine)

Reaction: 1-16:1(9Z)-2-lysophosphatidylcholine + (4Z,7Z,10Z,13Z,16Z,19Z)-docosahexaenoate = Phosphatidylcholine(16:1(9Z)/22:6(4Z,7Z,10Z,13Z,16Z,19Z)) + H2O
Not balanced or not checked.
Compounds:
- 1-16:1(9Z)-2-lysophosphatidylcholine (MNXM1091650; biggM:1agpc161)
- (4Z,7Z,10Z,13Z,16Z,19Z)-docosahexaenoate (MNXM7161; chebi:77016), C22H31O2, charge -1, SMILES CC/C=C\C/C=C\C/C=C\C/C=C\C/C=C\C/C=C\CCC(=O)[O-]
- Phosphatidylcholine(16:1(9Z)/22:6(4Z,7Z,10Z,13Z,16Z,19Z)) (MNXM1093746; biggM:pc1619Z226n3)
- H2O (WATER; mnx:WATER), H2O, charge 0, SMILES [H]O[H]

The same reaction in each source database:
- BiGG PLA2PC_HDE_DHA_c (Phospholipase A2 (16:1(9Z)/22:6(4Z,7Z,10Z,13Z,16Z,19Z)) (phosphatidylcholine)): H+ + Cervonic acid, C22:6 n-3 + 1-16:1(9Z)-2-lysophosphatidylcholine = H2O H2O + Phosphatidylcholine(16:1(9Z)/22:6(4Z,7Z,10Z,13Z,16Z,19Z))
